MNXR160500: Formation of 1-Myristoylglycerophosphoethanolamine (C14:0 Pe) by Phospholipase A2

Reaction: phosphatidylethanolamine (MNXM115) + H2O (WATER) = 1-tetradecanoyl-sn-glycero-3-phosphoethanolamine (MNXM1369092) + R total 2 position (MNXM739609)
Not balanced or not checked.
Compounds:
- phosphatidylethanolamine (MNXM115; chebi:16038), C7H12NO8P*2, charge 0, SMILES [*]C(=O)OCC(COP(=O)(O)OCCN)OC([*])=O
- H2O (WATER; mnx:WATER), H2O, charge 0, SMILES [H]O[H]
- 1-tetradecanoyl-sn-glycero-3-phosphoethanolamine (MNXM1369092; chebi:84299), C19H40NO7P, charge 0, SMILES CCCCCCCCCCCCCC(=O)OC[C@@H](O)COP(=O)([O-])OCC[NH3+]
- R total 2 position (MNXM739609; biggM:Rtotal2), CO2*, charge -1, SMILES [*]C(=O)[O-]

The same reaction in each source database:
- BiGG PEDH14_HSPLA2 (Formation of 1-Myristoylglycerophosphoethanolamine (C14:0 Pe) by Phospholipase A2): H+ + R total 2 position + 1-Myristoylglycerophosphoethanolamine (C14:0 Pe) = H2O H2O + Phosphatidylethanolamine (homo sapiens)
